Pathway figure: Effect of the monoclonal antibody TRC105 in combination with Sunitinib on renal tumor derived endothelial cells
Paper: Effect of the monoclonal antibody TRC105 in combination with Sunitinib on renal tumor derived endothelial cells. Alessia Brossa, et al. Oncotarget. 2018 Apr 27;9(32):22680-22692. PMC5978257, F7

Caption: In endothelial cells (EC), TRC105 blocks CD105 favouring the TGF-ß receptor/ALK5 complex signaling. This complex phosphorylates and activates Smad 2/3 which can translocate in the nucleus leading to endothelial cell apoptosis. Sunitinib inhibits the signaling pathway of VEGF receptor 2 (KDR), resulting in a reduced Akt activity. In the presence of both drugs, Akt is synergistically inhibited by Sunitinib and by Smad 2/3 resulting in a reduced phosphorylation of the transcription factor Creb, involved in cell activation. Other tyrosine kinase inhibitors (Axitinib, Sorafenib and Cabozantinib), show a predominant modulation of the Erk pathway and do not affect Creb phosphorylation. No synergistic effect of TRC105 is present in combination with Axitinib, Sorafenib and Cabozantinib on VEGF receptor signaling pathways.
